# DDC (dopa decarboxylase)

Organism: Homo sapiens
Source: PhosphoSitePlus regulatory sites

Modified sites with a known effect (1):
- S193 phosphorylation: YSSDQAHsSVERAGL | function: enzymatic activity, induced | PMID 37651872

Protein type: Amino Acid Metabolism - histidine; Amino Acid Metabolism - phenylalanine; Amino Acid Metabolism - tryptophan; Amino Acid Metabolism - tyrosine; EC 4.1.1.28; Lyase; Nuclear receptor co-regulator
UniProt: P20711
